# Cytochrome P450 90D2 (CYP90D2, UniProt Q94IW5)

Organism: Oryza sativa Japonica Group
EC: 1.14.-.-

## Reactions catalysed
Teasterone => 3-Dehydroteasterone
6-Deoxoteasterone => 3-Dehydro-6-deoxo-teasterone

## Function
May convert 6-deoxoteasterone to 3-dehydro-6-deoxoteasterone, and teasterone to 3-dehydroteasterone. Catalyzes the C6-oxidation step in brassinosteroids biosynthesis. Involved in the elongation of leaf sheaths and stems.